MNXR169432: reaction in the MetaNetX namespace

Reaction: reduced [NADPH--hemoprotein reductase] (MNXM1090405) + (5Z,8Z,11Z)-eicosatrienoate (MNXM735122) + O2 (MNXM735438) = oxidized [NADPH--hemoprotein reductase] (MNXM1090406) + 19-hydroxy-(5Z,8Z,11Z)-eicosatrienoate (MNXM163133) + H2O (WATER)
Not balanced or not checked.

The same reaction in each source database:
- Rhea 50076: (5Z,8Z,11Z)-eicosatrienoate + reduced [NADPH--hemoprotein reductase] + O2 = 19-hydroxy-(5Z,8Z,11Z)-eicosatrienoate + oxidized [NADPH--hemoprotein reductase] + H2O + H(+)
